(+)-Corvol ether B
KEGG compound C21681
Also called: (1S,3R,5aR,6S,8aR)-3,6-Dimethyl-1-(propan-2-yl)hexahydro-1H,3H-3,8a-methanocyclopenta[c]oxepine

Properties:
  Formula: C15H26O
  Exact mass: 222.1984
  Mol weight: 222.3663

Reactions:
  trans,trans-Farnesyl diphosphate + H2O <=> (+)-Corvol ether B + Diphosphate (R11828, EC 4.2.3.163)

Cross-references:
  PubChem: 350078258
